# Cyanidin 3-O-galactoside
KEGG compound C08647
Also called: Cyanidin 3-O-beta-D-galactoside; Ideain

## Properties
Formula: C21H21O11
Exact mass: 449.1084
Mol weight: 449.38

## Reactions
UDP-alpha-D-galactose + Cyanidin <=> UDP + Cyanidin 3-O-galactoside (R10240, EC 2.4.1.294)
UDP-D-xylose + Cyanidin 3-O-galactoside <=> UDP + Cyanidin 3-O-(beta-D-xylosyl-(1->2)-beta-D-galactoside) (R10257, EC 2.4.2.50)

## Classification
Lipids > PK  Polyketides > PK12 Flavonoids > PK1201 Anthocyanidins
Phytochemical compounds > Flavonoids > Flavonoids > Anthocyanidins and anthocyanins
Glycosides > O-glycosides > Anthocyanin glycosides > Glycosylated cyanidin
Dietary phytochemicals [br08012.html] > Flavonoids

## Cross-references
CAS: 27661-36-5
PubChem: 10840
ChEBI: 27475
LIPIDMAPS: LMPK12010095
KNApSAcK: C00006652
NIKKAJI: J243.811I
